Biosynthesis of siderophore group nonribosomal peptides in an organism that the file does not name
Subsystem of OptFlux repository model iBif452, a genome-scale metabolic model of an organism that the file does not name. It holds 2 reactions and 1 gene.

1. ferric 2,3-dihydroxybenzoylserine transport via ABC system (periplasm)
   ATP_C10H16N5O13P3 [cytosol] + H2O_H2O [cytosol] + ferric 2,3-dihydroxybenzoylserine_C10H10NO6Fe [extraorganism] -> ADP_C10H15N5O10P2 [cytosol] + H+ [cytosol] + Phosphate_H3O4P [cytosol] + ferric 2,3-dihydroxybenzoylserine_C10H10NO6Fe [cytosol]
   Genes: BIFADO_01254

2. release of Fe(III) from ferric 2,3-dihydroxybenzoylserine
   ferric 2,3-dihydroxybenzoylserine_C10H10NO6Fe -> 2,3-dihydroxybenzoylserine_C10H10NO6 + Fe3+_Fe  (cytosol)
   Genes: BIFADO_01254